Left side:
- adenosine(1914)/adenosine(1915) in 18S rRNA: GENERIC:11869; reactive part AMP residue (CHEBI:74411, position 1914); reactive part AMP residue (CHEBI:74411, position 1915)
- 4 x S-adenosyl-L-methionine [S-adenosyl-L-methionine zwitterion]: CHEBI:59789; formula C15H23N6O5S, charge 1; SMILES C[S+](CC[C@H]([NH3+])C(=O)[O-])C[C@H]1O[C@@H](n2cnc3c(N)ncnc32)[C@H](O)[C@@H]1O
Right side:
- N(6)-dimethyladenosine(1914)/N(6)-dimethyladenosine(1915) in 18S rRNA: GENERIC:11868; reactive part N(6)-dimethyladenosine 5'-phosphate residue (CHEBI:74493, position 1914); reactive part N(6)-dimethyladenosine 5'-phosphate residue (CHEBI:74493, position 1915)
- 4 x S-adenosyl-L-homocysteine [S-adenosyl-L-homocysteine zwitterion]: CHEBI:57856; formula C14H20N6O5S, charge 0; SMILES Nc1ncnc2c1ncn2[C@@H]1O[C@H](CSCC[C@H]([NH3+])C(=O)[O-])[C@@H](O)[C@H]1O
- 4 x H(+) [hydron]: CHEBI:15378; formula H, charge 1; SMILES [H+]
Reaction SMILES (left to right): *O[C@H]1[C@@H](O)[C@H](N2C=NC3=C2N=CN=C3N)O[C@@H]1COP(*)(=O)[O-].*O[C@H]1[C@@H](O)[C@H](N2C=NC3=C2N=CN=C3N)O[C@@H]1COP(*)(=O)[O-].C[S+](CC[C@H]([NH3+])C(=O)[O-])C[C@H]1O[C@@H](N2C=NC3=C2N=CN=C3N)[C@H](O)[C@@H]1O.C[S+](CC[C@H]([NH3+])C(=O)[O-])C[C@H]1O[C@@H](N2C=NC3=C2N=CN=C3N)[C@H](O)[C@@H]1O.C[S+](CC[C@H]([NH3+])C(=O)[O-])C[C@H]1O[C@@H](N2C=NC3=C2N=CN=C3N)[C@H](O)[C@@H]1O.C[S+](CC[C@H]([NH3+])C(=O)[O-])C[C@H]1O[C@@H](N2C=NC3=C2N=CN=C3N)[C@H](O)[C@@H]1O>>*O[C@H]1[C@@H](O)[C@H](N2C=NC3=C2N=CN=C3N(C)C)O[C@@H]1COP(*)(=O)[O-].*O[C@H]1[C@@H](O)[C@H](N2C=NC3=C2N=CN=C3N(C)C)O[C@@H]1COP(*)(=O)[O-].NC1=NC=NC2=C1N=CN2[C@@H]1O[C@H](CSCC[C@H]([NH3+])C(=O)[O-])[C@@H](O)[C@H]1O.NC1=NC=NC2=C1N=CN2[C@@H]1O[C@H](CSCC[C@H]([NH3+])C(=O)[O-])[C@@H](O)[C@H]1O.NC1=NC=NC2=C1N=CN2[C@@H]1O[C@H](CSCC[C@H]([NH3+])C(=O)[O-])[C@@H](O)[C@H]1O.NC1=NC=NC2=C1N=CN2[C@@H]1O[C@H](CSCC[C@H]([NH3+])C(=O)[O-])[C@@H](O)[C@H]1O.[H+].[H+].[H+].[H+]
Status: approved, chemically balanced.

Enzymes curated in Swiss-Prot (1 proteins, 1 organisms):
- Arabidopsis thaliana (Mouse-ear cress): DIM1B, Ribosomal RNA small subunit methyltransferase, mitochondrial (Q9FK02; experimental; PMID:19929881)

Literature: PMID:19929881

These participants make up RHEA:47644: adenosine(1914)/adenosine(1915) in 18S rRNA + 4 S-adenosyl-L-methionine = N(6)-dimethyladenosine(1914)/N(6)-dimethyladenosine(1915) in 18S rRNA + 4 S-adenosyl-L-homocysteine + 4 H(+)
Specific form of: adenosine(N)/adenosine(N+1) in rRNA + 4 S-adenosyl-L-methionine = N(6)-dimethyladenosine(N)/N(6)-dimethyladenosine(N+1) in rRNA + 4 S-adenosyl-L-homocysteine + 4 H(+) (RHEA:78527)
